A human disease entry

[Pathogens]
Cowpox virus

This disease is Cowpox.
KEGG disease H02351
Category: Viral infectious disease

Human cowpox is a rare zoonotic infectious disease caused by cowpox virus (CPXV), an orthopoxvirus in the Poxviridae family of dsDNA viruses. CPXV can infect a broad range of hosts. Natural reservoir hosts of CPXV are wild rodents. Transmission to humans is through contact with infected animals, mostly domestic cats, which are predators of wild rodents.

[Classification]
Human diseases in ICD-11 classification > 01 Certain infectious or parasitic diseases > Viral infections characterised by skin or mucous membrane lesions > Infections due to poxvirus > 1E72  Cowpox
Genome-based classification of infectious diseases > Viral infections > Infections caused by dsDNA viruses

[Cross-references]
ICD-11: 1E72
MeSH: D015605

[References]
Baxby D et al. Human cowpox 1969-93: a review based on 54 cases. Br J Dermatol 131:598-607 (1994) PMID:7999588
Tack DM and Reynolds MG. Zoonotic Poxviruses Associated with Companion Animals. Animals (Basel) 1:377-95 (2011) doi:10.3390/ani1040377
Ninove L et al. Cowpox virus transmission from pet rats to humans, France. Emerg Infect Dis 15:781-4 (2009) doi:10.3201/eid1505.090235
Andreani J et al. Atypical Cowpox Virus Infection in Smallpox-Vaccinated Patient, France. Emerg Infect Dis 25:212-219 (2019) doi:10.3201/eid2502.171433
